YNCG0003C (SGD:S000006595)
GO-CAM causal activity model. Organism: Saccharomyces cerevisiae S288C.

Annotated activities:
- YNCG0003C acts in regulation of translation in response to stress [PMID 27609601]
- YNCG0003C acts in translational elongation [PMID 9023104]
- YNCG0003C has ribosome binding [PMID 27609601]
- YNCG0003C has translation repressor activity [PMID 27609601]
- YNCG0003C has triplet codon-amino acid adaptor activity [PMID 9023104]
Other statements:
- YNCG0003C (located in cytosol) [PMID 9023104]